MRPL15 (Homo sapiens): relations recorded in Comparative Toxicogenomics Database
Gene-to-gene relations here were derived automatically, often by joining two papers through a shared chemical. They need not mean that one gene acts on the other.

MRPL15 has its expression controlled by NOG [PMID 27188386].
MRPL15 is affected by 4,4'-sulfonyldiphenol [PMID 31945527]; Lactic Acid [PMID 30851411]; Resveratrol [PMID 23557933]; all-trans-retinoic acid [PMID 16788091, 23724009, 33167477]; atrazine [PMID 22378314]; benzo[a]pyrene [PMID 27901495]; benzo[a]pyrene diol epoxide I [PMID 20382639]; bisphenol A [PMID 37567409]; cadmium atom [PMID 35301059]; copper(II) sulfate [PMID 19549813]; dicrotophos [PMID 28302478]; dorsomorphin [PMID 27188386]; ivermectin [PMID 32959892]; lead(0) [PMID 28903495]; paracetamol [PMID 22230336, 25704631, 29067470]; ribonucleotide; trichostatin A [PMID 28542535]; valproic acid [PMID 19101580, 23179753, 26272509, 27188386].